Pathway figure: Epigenetic mechanisms currently associated with aortic VICs
Paper: Epigenome alterations in aortic valve stenosis and its related left ventricular hypertrophy. Igor Gošev, et al. Clin Epigenetics. 2017;9:106. PMC5627415, F2
Automatic matches of the figure's words to Homo sapiens gene names (unchecked): BMP2, SMAD7, BGLAP, RUNX2, BMP4, CTNNB1, HOTAIR, SMAD1, ALPL, MMP9, MMP2, TGFB1, MMP1, MMP14, MMP16, SIRT6, TGFBI, SPP1

Caption: Epigenetic mechanisms currently associated with aortic VICs. ALP alkaline phosphatase, liver/bone/kidney, ALOX5 arachidonate 5-lipoxygenase, AVICs aortic valve interstitial cells, BAV bicuspid aortic valve, BGLAP/OCN bone gamma-carboxyglutamate protein/osteocalcin, BMP2 bone morphogenetic protein 2, BMPR2 bone morphogenetic protein receptor type 2, β-catenin CTNNB1/catenin (cadherin-associated protein), beta 1, CASP3 Caspase 3, apoptosis-related cysteine peptidase, DLX5 distal-less homeobox 5, DNMT3b DNA (Cytosine-5-)-methyltransferase 3 beta, ERK1 extracellular signal-regulated kinase 1/MAPK3 mitogen-activated protein kinase 3, ERK2 extracellular signal-regulated kinase 2/MAPK1 mitogen-activated protein kinase 1, H19 imprinted maternally expressed non-protein coding transcript, IKKβ inhibitor of kappa light polypeptide gene enhancer in b-cells, kinase beta, NF-Kb nuclear factor kappa b signaling pathway, IGF-1 insulin-like growth factor 1, ILα interleukin alpha, ILβ interleukin beta, IL8 interleukin 8, NOTCH1 notch homolog 1, translocation-associated (drosophila), JAG2 jagged, MMP1 matrix metallopeptidase 1, MMP2 matrix metallopeptidase 2, MMP9 matrix metallopeptidase 9, MMP14 matrix metallopeptidase 14, MMP16 matrix metallopeptidase 16, OSX SP7 transcription factor/osterix, p65 RELA/RELA proto-oncogene, NF-KB subunit, RUNX2 runt related transcription factor 2, SMAD1 SMAD family member 1, SMAD3 SMAD family member 3, SMAD5 SMAD family member 5, SMAD7 SMAD family member 7, SPP1 secreted phosphoprotein 1/OPN osteopontin/BNSP bone sialoprotein I, TGFβ1 transforming growth factor beta 1, TGFBR2 transforming growth factor beta receptor 2, WNT5a Wnt family member 5a
